# PFKFB3
Type: protein
Organism: Homo sapiens
Identifier: Q16875
Protein name: 6-phosphofructo-2-kinase/fructose-2,6-bisphosphatase 3

Targets:
PFKFB3 up-regulates the quantity of beta-D-fructofuranose 2,6-bisphosphate (small molecule) by chemical modification. PMID 9404080
PFKFB3 down-regulates the quantity of β-D-fructose 6-phosphate (small molecule) by chemical modification. PMID 9404080